Organism: Homo sapiens
Type: enzyme
Location: Secreted
General function: Involved in growth factor activity
Specific function: Produced by activated macrophages, IL-1 stimulates thymocyte proliferation by inducing IL-2 release, B-cell maturation and proliferation, and fibroblast growth factor activity. IL-1 proteins are involved in the inflammatory response, being identified as endogenous pyrogens, and are reported to stimulate the release of prostaglandin and collagenase from synovial cells
Domains: IL1 (PF00340), IL1_propep (PF02394)

Associated metabolites
Minocycline (PMID 11246672, 12211491, 8943052, 9413935)

Gene Ontology
Component: extracellular region; extracellular region part; extracellular space
Function: protein binding; receptor binding; binding; interleukin-1 receptor binding; growth factor activity; cytokine receptor binding
Process: inflammatory response; defense response; response to stress; response to stimulus; immune response; immune system process

References
PMID 15815621, PMID 15489334, PMID 6083565, PMID 2989698, PMID 3490654, PMID 3493774, PMID 2954882, PMID 2635664, PMID 11991722, PMID 1919436, PMID 3920526, PMID 3281727, PMID 1837236, PMID 3259176, PMID 2585509, PMID 2602367, PMID 2372550, PMID 2001363, PMID 9062193

Protein: Interleukin-1 beta (gene IL1B, UniProt P01584, HMDBP02072, locus 2q14); also called Catabolin, IL-1 beta